BioModels BIOMD0000000595: Capuani2015 - Binding of Cbl and Grb2 to EGFR (Early Activation Model - EAM) (part 4 of 6)

Organism: Homo sapiens
Publication: PMID 26264748
Annotated as: GO:0007173

705. Grb2 and DiL11CG  bind yielding  DiL11LG: Grb2 + DiL11CG <=> DiL11LG
   modifiers: Grb2, DiL11CG
   rate = kbcg * Grb2 * DiL11CG
706. DiL11LG  dissociates to  Grb2 and DiL11CG: DiL11LG <=> Grb2 + DiL11CG
   modifier: DiL11LG
   rate = kucg * DiL11LG
707. Grb2 and DiL02UU  bind yielding  DiL02UG: Grb2 + DiL02UU <=> DiL02UG
   modifiers: Grb2, DiL02UU
   rate = 2 * kb68 * Grb2 * DiL02UU
708. DiL02UG  dissociates to  Grb2 and DiL02UU: DiL02UG <=> Grb2 + DiL02UU
   modifier: DiL02UG
   rate = ku68 * DiL02UG
709. CG and DiL02UU  bind yielding  DiL02UL: CG + DiL02UU <=> DiL02UL
   modifiers: CG, DiL02UU
   rate = 2 * kb68 * CG * DiL02UU
710. DiL02UL  dissociates to  CG and DiL02UU: DiL02UL <=> CG + DiL02UU
   modifier: DiL02UL
   rate = ku68 * DiL02UL
711. Cbl and DiL02UG  bind yielding  DiL02UL: Cbl + DiL02UG <=> DiL02UL
   modifiers: Cbl, DiL02UG
   rate = kbcg * Cbl * DiL02UG
712. DiL02UL  dissociates to Cbl and DiL02UG: DiL02UL <=> Cbl + DiL02UG
   modifier: DiL02UL
   rate = kucg * DiL02UL
713. Cbl and DiL12UU  bind yielding  DiL12CU: Cbl + DiL12UU <=> DiL12CU
   modifiers: Cbl, DiL12UU
   rate = kb45 * Cbl * DiL12UU
714. DiL12CU  dissociates to  Cbl and DiL12UU: DiL12CU <=> Cbl + DiL12UU
   modifier: DiL12CU
   rate = ku45 * DiL12CU
715. CG and DiL12UU  bind yielding  DiL12LU: CG + DiL12UU <=> DiL12LU
   modifiers: CG, DiL12UU
   rate = kb45 * CG * DiL12UU
716. DiL12LU  dissociates to  CG and DiL12UU: DiL12LU <=> CG + DiL12UU
   modifier: DiL12LU
   rate = ku45 * DiL12LU
717. Grb2 and DiL12UU  bind yielding  DiL12UG: Grb2 + DiL12UU <=> DiL12UG
   modifiers: Grb2, DiL12UU
   rate = 2 * kb68 * Grb2 * DiL12UU
718. DiL12UG  dissociates to  Grb2 and DiL12UU: DiL12UG <=> Grb2 + DiL12UU
   modifier: DiL12UG
   rate = ku68 * DiL12UG
719. CG and DiL12UU  bind yielding  DiL12UL: CG + DiL12UU <=> DiL12UL
   modifiers: CG, DiL12UU
   rate = 2 * kb68 * CG * DiL12UU
720. DiL12UL  dissociates to  CG and DiL12UU: DiL12UL <=> CG + DiL12UU
   modifier: DiL12UL
   rate = ku68 * DiL12UL
721. Grb2 and DiL12CU  bind yielding  DiL12LU: Grb2 + DiL12CU <=> DiL12LU
   modifiers: Grb2, DiL12CU
   rate = kbcg * Grb2 * DiL12CU
722. DiL12LU  dissociates to  Grb2 and DiL12CU: DiL12LU <=> Grb2 + DiL12CU
   modifier: DiL12LU
   rate = kucg * DiL12LU
723. Grb2 and DiL12CU  bind yielding  DiL12CG: Grb2 + DiL12CU <=> DiL12CG
   modifiers: Grb2, DiL12CU
   rate = 2 * kb68 * Grb2 * DiL12CU
724. DiL12CG  dissociates to  Grb2 and DiL12CU: DiL12CG <=> Grb2 + DiL12CU
   modifier: DiL12CG
   rate = ku68 * DiL12CG
725. Grb2 and DiL12LU  bind yielding  DiL12LG: Grb2 + DiL12LU <=> DiL12LG
   modifiers: Grb2, DiL12LU
   rate = 2 * kb68 * Grb2 * DiL12LU
726. DiL12LG  dissociates to  Grb2 and DiL12LU: DiL12LG <=> Grb2 + DiL12LU
   modifier: DiL12LG
   rate = ku68 * DiL12LG
727. DiL12LU  transforms in (singly-bound -> doubly-bound)  DiL12CC: DiL12LU <=> DiL12CC
   modifier: DiL12LU
   rate = 2 * kb68P * DiL12LU
728. DiL12CC  tranforms in (doubly-bound -> singly-bound)  DiL12LU: DiL12CC <=> DiL12LU
   modifier: DiL12CC
   rate = ku68M * DiL12CC
729. Cbl and DiL12UG  bind yielding  DiL12CG: Cbl + DiL12UG <=> DiL12CG
   modifiers: Cbl, DiL12UG
   rate = kb45 * Cbl * DiL12UG
730. DiL12CG  dissociates to  Cbl and DiL12UG: DiL12CG <=> Cbl + DiL12UG
   modifier: DiL12CG
   rate = ku45 * DiL12CG
731. CG and DiL12UG  bind yielding  DiL12LG: CG + DiL12UG <=> DiL12LG
   modifiers: CG, DiL12UG
   rate = kb45 * CG * DiL12UG
732. DiL12LG  dissociates to  CG and DiL12UG: DiL12LG <=> CG + DiL12UG
   modifier: DiL12LG
   rate = ku45 * DiL12LG
733. Cbl and DiL12UG  bind yielding  DiL12UL: Cbl + DiL12UG <=> DiL12UL
   modifiers: Cbl, DiL12UG
   rate = kbcg * Cbl * DiL12UG
734. DiL12UL  dissociates to Cbl and DiL12UG: DiL12UL <=> Cbl + DiL12UG
   modifier: DiL12UL
   rate = kucg * DiL12UL
735. DiL12UL  transforms in (singly-bound -> doubly-bound)  DiL12CC: DiL12UL <=> DiL12CC
   modifier: DiL12UL
   rate = kb45P * DiL12UL
736. DiL12CC  tranforms in (doubly-bound -> singly-bound)  DiL12UL: DiL12CC <=> DiL12UL
   modifier: DiL12CC
   rate = ku45M * DiL12CC
737. DiL12CG  transforms in (Cbl bind Grb2 directly)  DiL12CC: DiL12CG <=> DiL12CC
   modifier: DiL12CG
   rate = kbcgP * DiL12CG
738. DiL12CC  tranforms in (Cbl-Grb2 loose direct binding, but stay bound to EGFR)  DiL12CG: DiL12CC <=> DiL12CG
   modifier: DiL12CC
   rate = kucgM * DiL12CC
739. Grb2 and DiL12CG  bind yielding  DiL12LG: Grb2 + DiL12CG <=> DiL12LG
   modifiers: Grb2, DiL12CG
   rate = kbcg * Grb2 * DiL12CG
740. DiL12LG  dissociates to  Grb2 and DiL12CG: DiL12LG <=> Grb2 + DiL12CG
   modifier: DiL12LG
   rate = kucg * DiL12LG
741. Cbl and DaL10UU  bind yielding  DaL10CU: Cbl + DaL10UU <=> DaL10CU
   modifiers: Cbl, DaL10UU
   rate = kb45 * Cbl * DaL10UU
742. DaL10CU  dissociates to  Cbl and DaL10UU: DaL10CU <=> Cbl + DaL10UU
   modifier: DaL10CU
   rate = ku45 * DaL10CU
743. CG and DaL10UU  bind yielding  DaL10LU: CG + DaL10UU <=> DaL10LU
   modifiers: CG, DaL10UU
   rate = kb45 * CG * DaL10UU
744. DaL10LU  dissociates to  CG and DaL10UU: DaL10LU <=> CG + DaL10UU
   modifier: DaL10LU
   rate = ku45 * DaL10LU
745. Grb2 and DaL10CU  bind yielding  DaL10LU: Grb2 + DaL10CU <=> DaL10LU
   modifiers: Grb2, DaL10CU
   rate = kbcg * Grb2 * DaL10CU
746. DaL10LU  dissociates to  Grb2 and DaL10CU: DaL10LU <=> Grb2 + DaL10CU
   modifier: DaL10LU
   rate = kucg * DaL10LU
747. Grb2 and DaL01UU  bind yielding  DaL01UG: Grb2 + DaL01UU <=> DaL01UG
   modifiers: Grb2, DaL01UU
   rate = kb68 * Grb2 * DaL01UU
748. DaL01UG  dissociates to  Grb2 and DaL01UU: DaL01UG <=> Grb2 + DaL01UU
   modifier: DaL01UG
   rate = ku68 * DaL01UG
749. CG and DaL01UU  bind yielding  DaL01UL: CG + DaL01UU <=> DaL01UL
   modifiers: CG, DaL01UU
   rate = kb68 * CG * DaL01UU
750. DaL01UL  dissociates to  CG and DaL01UU: DaL01UL <=> CG + DaL01UU
   modifier: DaL01UL
   rate = ku68 * DaL01UL
751. Cbl and DaL01UG  bind yielding  DaL01UL: Cbl + DaL01UG <=> DaL01UL
   modifiers: Cbl, DaL01UG
   rate = kbcg * Cbl * DaL01UG
752. DaL01UL  dissociates to Cbl and DaL01UG: DaL01UL <=> Cbl + DaL01UG
   modifier: DaL01UL
   rate = kucg * DaL01UL
753. Cbl and DaL11UU  bind yielding  DaL11CU: Cbl + DaL11UU <=> DaL11CU
   modifiers: Cbl, DaL11UU
   rate = kb45 * Cbl * DaL11UU
754. DaL11CU  dissociates to  Cbl and DaL11UU: DaL11CU <=> Cbl + DaL11UU
   modifier: DaL11CU
   rate = ku45 * DaL11CU
755. CG and DaL11UU  bind yielding  DaL11LU: CG + DaL11UU <=> DaL11LU
   modifiers: CG, DaL11UU
   rate = kb45 * CG * DaL11UU
756. DaL11LU  dissociates to  CG and DaL11UU: DaL11LU <=> CG + DaL11UU
   modifier: DaL11LU
   rate = ku45 * DaL11LU
757. Grb2 and DaL11UU  bind yielding  DaL11UG: Grb2 + DaL11UU <=> DaL11UG
   modifiers: Grb2, DaL11UU
   rate = kb68 * Grb2 * DaL11UU
758. DaL11UG  dissociates to  Grb2 and DaL11UU: DaL11UG <=> Grb2 + DaL11UU
   modifier: DaL11UG
   rate = ku68 * DaL11UG
759. CG and DaL11UU  bind yielding  DaL11UL: CG + DaL11UU <=> DaL11UL
   modifiers: CG, DaL11UU
   rate = kb68 * CG * DaL11UU
760. DaL11UL  dissociates to  CG and DaL11UU: DaL11UL <=> CG + DaL11UU
   modifier: DaL11UL
   rate = ku68 * DaL11UL
761. Grb2 and DaL11CU  bind yielding  DaL11LU: Grb2 + DaL11CU <=> DaL11LU
   modifiers: Grb2, DaL11CU
   rate = kbcg * Grb2 * DaL11CU
762. DaL11LU  dissociates to  Grb2 and DaL11CU: DaL11LU <=> Grb2 + DaL11CU
   modifier: DaL11LU
   rate = kucg * DaL11LU
763. Grb2 and DaL11CU  bind yielding  DaL11CG: Grb2 + DaL11CU <=> DaL11CG
   modifiers: Grb2, DaL11CU
   rate = kb68 * Grb2 * DaL11CU
764. DaL11CG  dissociates to  Grb2 and DaL11CU: DaL11CG <=> Grb2 + DaL11CU
   modifier: DaL11CG
   rate = ku68 * DaL11CG
765. Grb2 and DaL11LU  bind yielding  DaL11LG: Grb2 + DaL11LU <=> DaL11LG
   modifiers: Grb2, DaL11LU
   rate = kb68 * Grb2 * DaL11LU
766. DaL11LG  dissociates to  Grb2 and DaL11LU: DaL11LG <=> Grb2 + DaL11LU
   modifier: DaL11LG
   rate = ku68 * DaL11LG
767. DaL11LU  transforms in (singly-bound -> doubly-bound)  DaL11CC: DaL11LU <=> DaL11CC
   modifier: DaL11LU
   rate = kb68P * DaL11LU
768. DaL11CC  tranforms in (doubly-bound -> singly-bound)  DaL11LU: DaL11CC <=> DaL11LU
   modifier: DaL11CC
   rate = ku68M * DaL11CC
769. Cbl and DaL11UG  bind yielding  DaL11CG: Cbl + DaL11UG <=> DaL11CG
   modifiers: Cbl, DaL11UG
   rate = kb45 * Cbl * DaL11UG
770. DaL11CG  dissociates to  Cbl and DaL11UG: DaL11CG <=> Cbl + DaL11UG
   modifier: DaL11CG
   rate = ku45 * DaL11CG
771. CG and DaL11UG  bind yielding  DaL11LG: CG + DaL11UG <=> DaL11LG
   modifiers: CG, DaL11UG
   rate = kb45 * CG * DaL11UG
772. DaL11LG  dissociates to  CG and DaL11UG: DaL11LG <=> CG + DaL11UG
   modifier: DaL11LG
   rate = ku45 * DaL11LG
773. Cbl and DaL11UG  bind yielding  DaL11UL: Cbl + DaL11UG <=> DaL11UL
   modifiers: Cbl, DaL11UG
   rate = kbcg * Cbl * DaL11UG
774. DaL11UL  dissociates to Cbl and DaL11UG: DaL11UL <=> Cbl + DaL11UG
   modifier: DaL11UL
   rate = kucg * DaL11UL
775. DaL11UL  transforms in (singly-bound -> doubly-bound)  DaL11CC: DaL11UL <=> DaL11CC
   modifier: DaL11UL
   rate = kb45P * DaL11UL
776. DaL11CC  tranforms in (doubly-bound -> singly-bound)  DaL11UL: DaL11CC <=> DaL11UL
   modifier: DaL11CC
   rate = ku45M * DaL11CC
777. DaL11CG  transforms in (Cbl bind Grb2 directly)  DaL11CC: DaL11CG <=> DaL11CC
   modifier: DaL11CG
   rate = kbcgP * DaL11CG
778. DaL11CC  tranforms in (Cbl-Grb2 loose direct binding, but stay bound to EGFR)  DaL11CG: DaL11CC <=> DaL11CG
   modifier: DaL11CC
   rate = kucgM * DaL11CC
779. Grb2 and DaL11CG  bind yielding  DaL11LG: Grb2 + DaL11CG <=> DaL11LG
   modifiers: Grb2, DaL11CG
   rate = kbcg * Grb2 * DaL11CG
780. DaL11LG  dissociates to  Grb2 and DaL11CG: DaL11LG <=> Grb2 + DaL11CG
   modifier: DaL11LG
   rate = kucg * DaL11LG
781. Grb2 and DaL02UU  bind yielding  DaL02UG: Grb2 + DaL02UU <=> DaL02UG
   modifiers: Grb2, DaL02UU
   rate = 2 * kb68 * Grb2 * DaL02UU
782. DaL02UG  dissociates to  Grb2 and DaL02UU: DaL02UG <=> Grb2 + DaL02UU
   modifier: DaL02UG
   rate = ku68 * DaL02UG
783. CG and DaL02UU  bind yielding  DaL02UL: CG + DaL02UU <=> DaL02UL
   modifiers: CG, DaL02UU
   rate = 2 * kb68 * CG * DaL02UU
784. DaL02UL  dissociates to  CG and DaL02UU: DaL02UL <=> CG + DaL02UU
   modifier: DaL02UL
   rate = ku68 * DaL02UL
785. Cbl and DaL02UG  bind yielding  DaL02UL: Cbl + DaL02UG <=> DaL02UL
   modifiers: Cbl, DaL02UG
   rate = kbcg * Cbl * DaL02UG
786. DaL02UL  dissociates to Cbl and DaL02UG: DaL02UL <=> Cbl + DaL02UG
   modifier: DaL02UL
   rate = kucg * DaL02UL
787. Cbl and DaL12UU  bind yielding  DaL12CU: Cbl + DaL12UU <=> DaL12CU
   modifiers: Cbl, DaL12UU
   rate = kb45 * Cbl * DaL12UU
788. DaL12CU  dissociates to  Cbl and DaL12UU: DaL12CU <=> Cbl + DaL12UU
   modifier: DaL12CU
   rate = ku45 * DaL12CU
789. CG and DaL12UU  bind yielding  DaL12LU: CG + DaL12UU <=> DaL12LU
   modifiers: CG, DaL12UU
   rate = kb45 * CG * DaL12UU
790. DaL12LU  dissociates to  CG and DaL12UU: DaL12LU <=> CG + DaL12UU
   modifier: DaL12LU
   rate = ku45 * DaL12LU
791. Grb2 and DaL12UU  bind yielding  DaL12UG: Grb2 + DaL12UU <=> DaL12UG
   modifiers: Grb2, DaL12UU
   rate = 2 * kb68 * Grb2 * DaL12UU
792. DaL12UG  dissociates to  Grb2 and DaL12UU: DaL12UG <=> Grb2 + DaL12UU
   modifier: DaL12UG
   rate = ku68 * DaL12UG
793. CG and DaL12UU  bind yielding  DaL12UL: CG + DaL12UU <=> DaL12UL
   modifiers: CG, DaL12UU
   rate = 2 * kb68 * CG * DaL12UU
794. DaL12UL  dissociates to  CG and DaL12UU: DaL12UL <=> CG + DaL12UU
   modifier: DaL12UL
   rate = ku68 * DaL12UL
795. Grb2 and DaL12CU  bind yielding  DaL12LU: Grb2 + DaL12CU <=> DaL12LU
   modifiers: Grb2, DaL12CU
   rate = kbcg * Grb2 * DaL12CU
796. DaL12LU  dissociates to  Grb2 and DaL12CU: DaL12LU <=> Grb2 + DaL12CU
   modifier: DaL12LU
   rate = kucg * DaL12LU
797. Grb2 and DaL12CU  bind yielding  DaL12CG: Grb2 + DaL12CU <=> DaL12CG
   modifiers: Grb2, DaL12CU
   rate = 2 * kb68 * Grb2 * DaL12CU
798. DaL12CG  dissociates to  Grb2 and DaL12CU: DaL12CG <=> Grb2 + DaL12CU
   modifier: DaL12CG
   rate = ku68 * DaL12CG
799. Grb2 and DaL12LU  bind yielding  DaL12LG: Grb2 + DaL12LU <=> DaL12LG
   modifiers: Grb2, DaL12LU
   rate = 2 * kb68 * Grb2 * DaL12LU
800. DaL12LG  dissociates to  Grb2 and DaL12LU: DaL12LG <=> Grb2 + DaL12LU
   modifier: DaL12LG
   rate = ku68 * DaL12LG
801. DaL12LU  transforms in (singly-bound -> doubly-bound)  DaL12CC: DaL12LU <=> DaL12CC
   modifier: DaL12LU
   rate = 2 * kb68P * DaL12LU
802. DaL12CC  tranforms in (doubly-bound -> singly-bound)  DaL12LU: DaL12CC <=> DaL12LU
   modifier: DaL12CC
   rate = ku68M * DaL12CC
803. Cbl and DaL12UG  bind yielding  DaL12CG: Cbl + DaL12UG <=> DaL12CG
   modifiers: Cbl, DaL12UG
   rate = kb45 * Cbl * DaL12UG
804. DaL12CG  dissociates to  Cbl and DaL12UG: DaL12CG <=> Cbl + DaL12UG
   modifier: DaL12CG
   rate = ku45 * DaL12CG
805. CG and DaL12UG  bind yielding  DaL12LG: CG + DaL12UG <=> DaL12LG
   modifiers: CG, DaL12UG
   rate = kb45 * CG * DaL12UG
806. DaL12LG  dissociates to  CG and DaL12UG: DaL12LG <=> CG + DaL12UG
   modifier: DaL12LG
   rate = ku45 * DaL12LG
807. Cbl and DaL12UG  bind yielding  DaL12UL: Cbl + DaL12UG <=> DaL12UL
   modifiers: Cbl, DaL12UG
   rate = kbcg * Cbl * DaL12UG
808. DaL12UL  dissociates to Cbl and DaL12UG: DaL12UL <=> Cbl + DaL12UG
   modifier: DaL12UL
   rate = kucg * DaL12UL
809. DaL12UL  transforms in (singly-bound -> doubly-bound)  DaL12CC: DaL12UL <=> DaL12CC
   modifier: DaL12UL
   rate = kb45P * DaL12UL
810. DaL12CC  tranforms in (doubly-bound -> singly-bound)  DaL12UL: DaL12CC <=> DaL12UL
   modifier: DaL12CC
   rate = ku45M * DaL12CC
811. DaL12CG  transforms in (Cbl bind Grb2 directly)  DaL12CC: DaL12CG <=> DaL12CC
   modifier: DaL12CG
   rate = kbcgP * DaL12CG
812. DaL12CC  tranforms in (Cbl-Grb2 loose direct binding, but stay bound to EGFR)  DaL12CG: DaL12CC <=> DaL12CG
   modifier: DaL12CC
   rate = kucgM * DaL12CC
813. Grb2 and DaL12CG  bind yielding  DaL12LG: Grb2 + DaL12CG <=> DaL12LG
   modifiers: Grb2, DaL12CG
   rate = kbcg * Grb2 * DaL12CG
814. DaL12LG  dissociates to  Grb2 and DaL12CG: DaL12LG <=> Grb2 + DaL12CG
   modifier: DaL12LG
   rate = kucg * DaL12LG
815. R00UU closes: R00UU <=> Rc00UU
   modifier: R00UU
   rate = kc * R00UU
816. R10UU closes: R10UU <=> Rc10UU
   modifier: R10UU
   rate = kc * R10UU
817. R10CU closes: R10CU <=> Rc10CU
   modifier: R10CU
   rate = kc * R10CU
818. R10LU closes: R10LU <=> Rc10LU
   modifier: R10LU
   rate = kc * R10LU
819. R01UU closes: R01UU <=> Rc01UU
   modifier: R01UU
   rate = kc * R01UU
820. R01UG closes: R01UG <=> Rc01UG
   modifier: R01UG
   rate = kc * R01UG
821. R01UL closes: R01UL <=> Rc01UL
   modifier: R01UL
   rate = kc * R01UL
822. R11UU closes: R11UU <=> Rc11UU
   modifier: R11UU
   rate = kc * R11UU
823. R11CU closes: R11CU <=> Rc11CU
   modifier: R11CU
   rate = kc * R11CU
824. R11LU closes: R11LU <=> Rc11LU
   modifier: R11LU
   rate = kc * R11LU
825. R11UG closes: R11UG <=> Rc11UG
   modifier: R11UG
   rate = kc * R11UG
826. R11UL closes: R11UL <=> Rc11UL
   modifier: R11UL
   rate = kc * R11UL
827. R11CG closes: R11CG <=> Rc11CG
   modifier: R11CG
   rate = kc * R11CG
828. R11CC closes: R11CC <=> Rc11CC
   modifier: R11CC
   rate = kc * R11CC
829. R11LG closes: R11LG <=> Rc11LG
   modifier: R11LG
   rate = kc * R11LG
830. R02UU closes: R02UU <=> Rc02UU
   modifier: R02UU
   rate = kc * R02UU
831. R02UG closes: R02UG <=> Rc02UG
   modifier: R02UG
   rate = kc * R02UG
832. R02UL closes: R02UL <=> Rc02UL
   modifier: R02UL
   rate = kc * R02UL
833. R12UU closes: R12UU <=> Rc12UU
   modifier: R12UU
   rate = kc * R12UU
834. R12CU closes: R12CU <=> Rc12CU
   modifier: R12CU
   rate = kc * R12CU
835. R12LU closes: R12LU <=> Rc12LU
   modifier: R12LU
   rate = kc * R12LU
836. R12UG closes: R12UG <=> Rc12UG
   modifier: R12UG
   rate = kc * R12UG
837. R12UL closes: R12UL <=> Rc12UL
   modifier: R12UL
   rate = kc * R12UL
838. R12CG closes: R12CG <=> Rc12CG
   modifier: R12CG
   rate = kc * R12CG
839. R12CC closes: R12CC <=> Rc12CC
   modifier: R12CC
   rate = kc * R12CC
840. R12LG closes: R12LG <=> Rc12LG
   modifier: R12LG
   rate = kc * R12LG
841. Rc00UU opens: Rc00UU <=> R00UU
   modifier: Rc00UU
   rate = ko * Rc00UU
842. Rc10UU opens: Rc10UU <=> R10UU
   modifier: Rc10UU
   rate = ko * Rc10UU
843. Rc10CU opens: Rc10CU <=> R10CU
   modifier: Rc10CU
   rate = ko * Rc10CU
844. Rc10LU opens: Rc10LU <=> R10LU
   modifier: Rc10LU
   rate = ko * Rc10LU
845. Rc01UU opens: Rc01UU <=> R01UU
   modifier: Rc01UU
   rate = ko * Rc01UU
846. Rc01UG opens: Rc01UG <=> R01UG
   modifier: Rc01UG
   rate = ko * Rc01UG
847. Rc01UL opens: Rc01UL <=> R01UL
   modifier: Rc01UL
   rate = ko * Rc01UL
848. Rc11UU opens: Rc11UU <=> R11UU
   modifier: Rc11UU
   rate = ko * Rc11UU
849. Rc11CU opens: Rc11CU <=> R11CU
   modifier: Rc11CU
   rate = ko * Rc11CU
850. Rc11LU opens: Rc11LU <=> R11LU
   modifier: Rc11LU
   rate = ko * Rc11LU
851. Rc11UG opens: Rc11UG <=> R11UG
   modifier: Rc11UG
   rate = ko * Rc11UG
852. Rc11UL opens: Rc11UL <=> R11UL
   modifier: Rc11UL
   rate = ko * Rc11UL
853. Rc11CG opens: Rc11CG <=> R11CG
   modifier: Rc11CG
   rate = ko * Rc11CG
854. Rc11CC opens: Rc11CC <=> R11CC
   modifier: Rc11CC
   rate = ko * Rc11CC
855. Rc11LG opens: Rc11LG <=> R11LG
   modifier: Rc11LG
   rate = ko * Rc11LG
856. Rc02UU opens: Rc02UU <=> R02UU
   modifier: Rc02UU
   rate = ko * Rc02UU
857. Rc02UG opens: Rc02UG <=> R02UG
   modifier: Rc02UG
   rate = ko * Rc02UG
858. Rc02UL opens: Rc02UL <=> R02UL
   modifier: Rc02UL
   rate = ko * Rc02UL
859. Rc12UU opens: Rc12UU <=> R12UU
   modifier: Rc12UU
   rate = ko * Rc12UU
860. Rc12CU opens: Rc12CU <=> R12CU
   modifier: Rc12CU
   rate = ko * Rc12CU
861. Rc12LU opens: Rc12LU <=> R12LU
   modifier: Rc12LU
   rate = ko * Rc12LU
862. Rc12UG opens: Rc12UG <=> R12UG
   modifier: Rc12UG
   rate = ko * Rc12UG
863. Rc12UL opens: Rc12UL <=> R12UL
   modifier: Rc12UL
   rate = ko * Rc12UL
864. Rc12CG opens: Rc12CG <=> R12CG
   modifier: Rc12CG
   rate = ko * Rc12CG
865. Rc12CC opens: Rc12CC <=> R12CC
   modifier: Rc12CC
   rate = ko * Rc12CC
866. Rc12LG opens: Rc12LG <=> R12LG
   modifier: Rc12LG
   rate = ko * Rc12LG
867. RL00UU closes: RL00UU <=> RcL00UU
   modifier: RL00UU
   rate = k1c * RL00UU
868. RL10UU closes: RL10UU <=> RcL10UU
   modifier: RL10UU
   rate = k1c * RL10UU
869. RL10CU closes: RL10CU <=> RcL10CU
   modifier: RL10CU
   rate = k1c * RL10CU
870. RL10LU closes: RL10LU <=> RcL10LU
   modifier: RL10LU
   rate = k1c * RL10LU
871. RL01UU closes: RL01UU <=> RcL01UU
   modifier: RL01UU
   rate = k1c * RL01UU
872. RL01UG closes: RL01UG <=> RcL01UG
   modifier: RL01UG
   rate = k1c * RL01UG
873. RL01UL closes: RL01UL <=> RcL01UL
   modifier: RL01UL
   rate = k1c * RL01UL
874. RL11UU closes: RL11UU <=> RcL11UU
   modifier: RL11UU
   rate = k1c * RL11UU
875. RL11CU closes: RL11CU <=> RcL11CU
   modifier: RL11CU
   rate = k1c * RL11CU
876. RL11LU closes: RL11LU <=> RcL11LU
   modifier: RL11LU
   rate = k1c * RL11LU
877. RL11UG closes: RL11UG <=> RcL11UG
   modifier: RL11UG
   rate = k1c * RL11UG
878. RL11UL closes: RL11UL <=> RcL11UL
   modifier: RL11UL
   rate = k1c * RL11UL
879. RL11CG closes: RL11CG <=> RcL11CG
   modifier: RL11CG
   rate = k1c * RL11CG
880. RL11CC closes: RL11CC <=> RcL11CC
   modifier: RL11CC
   rate = k1c * RL11CC
881. RL11LG closes: RL11LG <=> RcL11LG
   modifier: RL11LG
   rate = k1c * RL11LG
882. RL02UU closes: RL02UU <=> RcL02UU
   modifier: RL02UU
   rate = k1c * RL02UU
883. RL02UG closes: RL02UG <=> RcL02UG
   modifier: RL02UG
   rate = k1c * RL02UG
884. RL02UL closes: RL02UL <=> RcL02UL
   modifier: RL02UL
   rate = k1c * RL02UL
885. RL12UU closes: RL12UU <=> RcL12UU
   modifier: RL12UU
   rate = k1c * RL12UU
886. RL12CU closes: RL12CU <=> RcL12CU
   modifier: RL12CU
   rate = k1c * RL12CU
887. RL12LU closes: RL12LU <=> RcL12LU
   modifier: RL12LU
   rate = k1c * RL12LU
888. RL12UG closes: RL12UG <=> RcL12UG
   modifier: RL12UG
   rate = k1c * RL12UG
889. RL12UL closes: RL12UL <=> RcL12UL
   modifier: RL12UL
   rate = k1c * RL12UL
890. RL12CG closes: RL12CG <=> RcL12CG
   modifier: RL12CG
   rate = k1c * RL12CG
891. RL12CC closes: RL12CC <=> RcL12CC
   modifier: RL12CC
   rate = k1c * RL12CC
892. RL12LG closes: RL12LG <=> RcL12LG
   modifier: RL12LG
   rate = k1c * RL12LG
893. RcL00UU opens: RcL00UU <=> RL00UU
   modifier: RcL00UU
   rate = k1o * RcL00UU
894. RcL10UU opens: RcL10UU <=> RL10UU
   modifier: RcL10UU
   rate = k1o * RcL10UU
895. RcL10CU opens: RcL10CU <=> RL10CU
   modifier: RcL10CU
   rate = k1o * RcL10CU
896. RcL10LU opens: RcL10LU <=> RL10LU
   modifier: RcL10LU
   rate = k1o * RcL10LU
897. RcL01UU opens: RcL01UU <=> RL01UU
   modifier: RcL01UU
   rate = k1o * RcL01UU
898. RcL01UG opens: RcL01UG <=> RL01UG
   modifier: RcL01UG
   rate = k1o * RcL01UG
899. RcL01UL opens: RcL01UL <=> RL01UL
   modifier: RcL01UL
   rate = k1o * RcL01UL
900. RcL11UU opens: RcL11UU <=> RL11UU
   modifier: RcL11UU
   rate = k1o * RcL11UU
901. RcL11CU opens: RcL11CU <=> RL11CU
   modifier: RcL11CU
   rate = k1o * RcL11CU
902. RcL11LU opens: RcL11LU <=> RL11LU
   modifier: RcL11LU
   rate = k1o * RcL11LU
903. RcL11UG opens: RcL11UG <=> RL11UG
   modifier: RcL11UG
   rate = k1o * RcL11UG
904. RcL11UL opens: RcL11UL <=> RL11UL
   modifier: RcL11UL
   rate = k1o * RcL11UL
905. RcL11CG opens: RcL11CG <=> RL11CG
   modifier: RcL11CG
   rate = k1o * RcL11CG
906. RcL11CC opens: RcL11CC <=> RL11CC
   modifier: RcL11CC
   rate = k1o * RcL11CC
907. RcL11LG opens: RcL11LG <=> RL11LG
   modifier: RcL11LG
   rate = k1o * RcL11LG
908. RcL02UU opens: RcL02UU <=> RL02UU
   modifier: RcL02UU
   rate = k1o * RcL02UU
909. RcL02UG opens: RcL02UG <=> RL02UG
   modifier: RcL02UG
   rate = k1o * RcL02UG
910. RcL02UL opens: RcL02UL <=> RL02UL
   modifier: RcL02UL
   rate = k1o * RcL02UL
911. RcL12UU opens: RcL12UU <=> RL12UU
   modifier: RcL12UU
   rate = k1o * RcL12UU
912. RcL12CU opens: RcL12CU <=> RL12CU
   modifier: RcL12CU
   rate = k1o * RcL12CU
913. RcL12LU opens: RcL12LU <=> RL12LU
   modifier: RcL12LU
   rate = k1o * RcL12LU
914. RcL12UG opens: RcL12UG <=> RL12UG
   modifier: RcL12UG
   rate = k1o * RcL12UG
915. RcL12UL opens: RcL12UL <=> RL12UL
   modifier: RcL12UL
   rate = k1o * RcL12UL
916. RcL12CG opens: RcL12CG <=> RL12CG
   modifier: RcL12CG
   rate = k1o * RcL12CG
917. RcL12CC opens: RcL12CC <=> RL12CC
   modifier: RcL12CC
   rate = k1o * RcL12CC
918. RcL12LG opens: RcL12LG <=> RL12LG
   modifier: RcL12LG
   rate = k1o * RcL12LG
919. R00UU binds ligand: R00UU + L <=> RL00UU
   modifiers: R00UU, L
   rate = kb * R00UU * L
920. R10UU binds ligand: R10UU + L <=> RL10UU
   modifiers: R10UU, L
   rate = kb * R10UU * L
921. R10CU binds ligand: R10CU + L <=> RL10CU
   modifiers: R10CU, L
   rate = kb * R10CU * L
922. R10LU binds ligand: R10LU + L <=> RL10LU
   modifiers: R10LU, L
   rate = kb * R10LU * L
923. R01UU binds ligand: R01UU + L <=> RL01UU
   modifiers: R01UU, L
   rate = kb * R01UU * L
924. R01UG binds ligand: R01UG + L <=> RL01UG
   modifiers: R01UG, L
   rate = kb * R01UG * L
925. R01UL binds ligand: R01UL + L <=> RL01UL
   modifiers: R01UL, L
   rate = kb * R01UL * L
926. R11UU binds ligand: R11UU + L <=> RL11UU
   modifiers: R11UU, L
   rate = kb * R11UU * L
927. R11CU binds ligand: R11CU + L <=> RL11CU
   modifiers: R11CU, L
   rate = kb * R11CU * L
928. R11LU binds ligand: R11LU + L <=> RL11LU
   modifiers: R11LU, L
   rate = kb * R11LU * L
929. R11UG binds ligand: R11UG + L <=> RL11UG
   modifiers: R11UG, L
   rate = kb * R11UG * L
930. R11UL binds ligand: R11UL + L <=> RL11UL
   modifiers: R11UL, L
   rate = kb * R11UL * L
931. R11CG binds ligand: R11CG + L <=> RL11CG
   modifiers: R11CG, L
   rate = kb * R11CG * L
932. R11CC binds ligand: R11CC + L <=> RL11CC
   modifiers: R11CC, L
   rate = kb * R11CC * L
933. R11LG binds ligand: R11LG + L <=> RL11LG
   modifiers: R11LG, L
   rate = kb * R11LG * L
934. R02UU binds ligand: R02UU + L <=> RL02UU
   modifiers: R02UU, L
   rate = kb * R02UU * L
935. R02UG binds ligand: R02UG + L <=> RL02UG
   modifiers: R02UG, L
   rate = kb * R02UG * L
936. R02UL binds ligand: R02UL + L <=> RL02UL
   modifiers: R02UL, L
   rate = kb * R02UL * L
937. R12UU binds ligand: R12UU + L <=> RL12UU
   modifiers: R12UU, L
   rate = kb * R12UU * L
938. R12CU binds ligand: R12CU + L <=> RL12CU
   modifiers: R12CU, L
   rate = kb * R12CU * L
939. R12LU binds ligand: R12LU + L <=> RL12LU
   modifiers: R12LU, L
   rate = kb * R12LU * L
940. R12UG binds ligand: R12UG + L <=> RL12UG
   modifiers: R12UG, L
   rate = kb * R12UG * L
941. R12UL binds ligand: R12UL + L <=> RL12UL
   modifiers: R12UL, L
   rate = kb * R12UL * L
942. R12CG binds ligand: R12CG + L <=> RL12CG
   modifiers: R12CG, L
   rate = kb * R12CG * L
943. R12CC binds ligand: R12CC + L <=> RL12CC
   modifiers: R12CC, L
   rate = kb * R12CC * L
944. R12LG binds ligand: R12LG + L <=> RL12LG
   modifiers: R12LG, L
   rate = kb * R12LG * L
945. Rc00UU binds ligand: Rc00UU + L <=> RcL00UU
   modifiers: Rc00UU, L
   rate = k1b * Rc00UU * L
946. Rc10UU binds ligand: Rc10UU + L <=> RcL10UU
   modifiers: Rc10UU, L
   rate = k1b * Rc10UU * L
947. Rc10CU binds ligand: Rc10CU + L <=> RcL10CU
   modifiers: Rc10CU, L
   rate = k1b * Rc10CU * L
948. Rc10LU binds ligand: Rc10LU + L <=> RcL10LU
   modifiers: Rc10LU, L
   rate = k1b * Rc10LU * L
949. Rc01UU binds ligand: Rc01UU + L <=> RcL01UU
   modifiers: Rc01UU, L
   rate = k1b * Rc01UU * L
950. Rc01UG binds ligand: Rc01UG + L <=> RcL01UG
   modifiers: Rc01UG, L
   rate = k1b * Rc01UG * L
951. Rc01UL binds ligand: Rc01UL + L <=> RcL01UL
   modifiers: Rc01UL, L
   rate = k1b * Rc01UL * L
952. Rc11UU binds ligand: Rc11UU + L <=> RcL11UU
   modifiers: Rc11UU, L
   rate = k1b * Rc11UU * L
953. Rc11CU binds ligand: Rc11CU + L <=> RcL11CU
   modifiers: Rc11CU, L
   rate = k1b * Rc11CU * L
954. Rc11LU binds ligand: Rc11LU + L <=> RcL11LU
   modifiers: Rc11LU, L
   rate = k1b * Rc11LU * L
955. Rc11UG binds ligand: Rc11UG + L <=> RcL11UG
   modifiers: Rc11UG, L
   rate = k1b * Rc11UG * L
956. Rc11UL binds ligand: Rc11UL + L <=> RcL11UL
   modifiers: Rc11UL, L
   rate = k1b * Rc11UL * L
957. Rc11CG binds ligand: Rc11CG + L <=> RcL11CG
   modifiers: Rc11CG, L
   rate = k1b * Rc11CG * L
958. Rc11CC binds ligand: Rc11CC + L <=> RcL11CC
   modifiers: Rc11CC, L
   rate = k1b * Rc11CC * L
959. Rc11LG binds ligand: Rc11LG + L <=> RcL11LG
   modifiers: Rc11LG, L
   rate = k1b * Rc11LG * L
960. Rc02UU binds ligand: Rc02UU + L <=> RcL02UU
   modifiers: Rc02UU, L
   rate = k1b * Rc02UU * L
961. Rc02UG binds ligand: Rc02UG + L <=> RcL02UG
   modifiers: Rc02UG, L
   rate = k1b * Rc02UG * L
962. Rc02UL binds ligand: Rc02UL + L <=> RcL02UL
   modifiers: Rc02UL, L
   rate = k1b * Rc02UL * L
963. Rc12UU binds ligand: Rc12UU + L <=> RcL12UU
   modifiers: Rc12UU, L
   rate = k1b * Rc12UU * L
964. Rc12CU binds ligand: Rc12CU + L <=> RcL12CU
   modifiers: Rc12CU, L
   rate = k1b * Rc12CU * L
965. Rc12LU binds ligand: Rc12LU + L <=> RcL12LU
   modifiers: Rc12LU, L
   rate = k1b * Rc12LU * L
966. Rc12UG binds ligand: Rc12UG + L <=> RcL12UG
   modifiers: Rc12UG, L
   rate = k1b * Rc12UG * L
967. Rc12UL binds ligand: Rc12UL + L <=> RcL12UL
   modifiers: Rc12UL, L
   rate = k1b * Rc12UL * L
968. Rc12CG binds ligand: Rc12CG + L <=> RcL12CG
   modifiers: Rc12CG, L
   rate = k1b * Rc12CG * L
969. Rc12CC binds ligand: Rc12CC + L <=> RcL12CC
   modifiers: Rc12CC, L
   rate = k1b * Rc12CC * L
970. Rc12LG binds ligand: Rc12LG + L <=> RcL12LG
   modifiers: Rc12LG, L
   rate = k1b * Rc12LG * L
971. Di00UU partner binds ligand: Di00UU <=> Da00UU
   modifiers: L (raises the rate), Di00UU
   rate = kb * Di00UU * L
972. Di10UU partner binds ligand: Di10UU <=> Da10UU
   modifiers: L (raises the rate), Di10UU
   rate = kb * Di10UU * L
973. Di10CU partner binds ligand: Di10CU <=> Da10CU
   modifiers: L (raises the rate), Di10CU
   rate = kb * Di10CU * L
974. Di10LU partner binds ligand: Di10LU <=> Da10LU
   modifiers: L (raises the rate), Di10LU
   rate = kb * Di10LU * L
975. Di01UU partner binds ligand: Di01UU <=> Da01UU
   modifiers: L (raises the rate), Di01UU
   rate = kb * Di01UU * L
976. Di01UG partner binds ligand: Di01UG <=> Da01UG
   modifiers: L (raises the rate), Di01UG
   rate = kb * Di01UG * L
977. Di01UL partner binds ligand: Di01UL <=> Da01UL
   modifiers: L (raises the rate), Di01UL
   rate = kb * Di01UL * L
978. Di11UU partner binds ligand: Di11UU <=> Da11UU
   modifiers: L (raises the rate), Di11UU
   rate = kb * Di11UU * L
979. Di11CU partner binds ligand: Di11CU <=> Da11CU
   modifiers: L (raises the rate), Di11CU
   rate = kb * Di11CU * L
980. Di11LU partner binds ligand: Di11LU <=> Da11LU
   modifiers: L (raises the rate), Di11LU
   rate = kb * Di11LU * L
981. Di11UG partner binds ligand: Di11UG <=> Da11UG
   modifiers: L (raises the rate), Di11UG
   rate = kb * Di11UG * L
982. Di11UL partner binds ligand: Di11UL <=> Da11UL
   modifiers: L (raises the rate), Di11UL
   rate = kb * Di11UL * L
983. Di11CG partner binds ligand: Di11CG <=> Da11CG
   modifiers: L (raises the rate), Di11CG
   rate = kb * Di11CG * L
984. Di11CC partner binds ligand: Di11CC <=> Da11CC
   modifiers: L (raises the rate), Di11CC
   rate = kb * Di11CC * L
985. Di11LG partner binds ligand: Di11LG <=> Da11LG
   modifiers: L (raises the rate), Di11LG
   rate = kb * Di11LG * L
986. Di02UU partner binds ligand: Di02UU <=> Da02UU
   modifiers: L (raises the rate), Di02UU
   rate = kb * Di02UU * L
987. Di02UG partner binds ligand: Di02UG <=> Da02UG
   modifiers: L (raises the rate), Di02UG
   rate = kb * Di02UG * L
988. Di02UL partner binds ligand: Di02UL <=> Da02UL
   modifiers: L (raises the rate), Di02UL
   rate = kb * Di02UL * L